Siroheme biosynthesis in Shigella flexneri serotype 5b (strain 8401)

Class: Porphyrin-containing compound metabolism

Sub-pathway: precorrin-2 from uroporphyrinogen III
Step 1 of 1: Siroheme synthase, gene cysG (SFV_3374), UniProt Q0SZU8, EC 2.1.1.107, 1.3.1.76, 4.99.1.4
  uroporphyrinogen III + 2 S-adenosyl-L-methionine = precorrin-2 + 2 S-adenosyl-L-homocysteine + H(+) [RHEA:32459]
  precorrin-2 + NAD(+) = sirohydrochlorin + NADH + 2 H(+) [RHEA:15613]
  siroheme + 2 H(+) = sirohydrochlorin + Fe(2+) [RHEA:24360]
  Evidence for the pathway: by sequence model

Sub-pathway: sirohydrochlorin from precorrin-2
Step 1 of 1: Siroheme synthase, gene cysG (SFV_3374), UniProt Q0SZU8, EC 2.1.1.107, 1.3.1.76, 4.99.1.4
  uroporphyrinogen III + 2 S-adenosyl-L-methionine = precorrin-2 + 2 S-adenosyl-L-homocysteine + H(+) [RHEA:32459]
  precorrin-2 + NAD(+) = sirohydrochlorin + NADH + 2 H(+) [RHEA:15613]
  siroheme + 2 H(+) = sirohydrochlorin + Fe(2+) [RHEA:24360]
  Function: Multifunctional enzyme that catalyzes the SAM-dependent methylations of uroporphyrinogen III at position C-2 and C-7 to form precorrin-2 via precorrin-1. Then it catalyzes the NAD-dependent ring dehydrogenation of precorrin-2 to yield sirohydrochlorin. Finally, it catalyzes the ferrochelation of sirohydrochlorin to yield siroheme.
  Evidence for the pathway: by sequence model

Sub-pathway: siroheme from sirohydrochlorin
Step 1 of 1: Siroheme synthase, gene cysG (SFV_3374), UniProt Q0SZU8, EC 2.1.1.107, 1.3.1.76, 4.99.1.4
  uroporphyrinogen III + 2 S-adenosyl-L-methionine = precorrin-2 + 2 S-adenosyl-L-homocysteine + H(+) [RHEA:32459]
  precorrin-2 + NAD(+) = sirohydrochlorin + NADH + 2 H(+) [RHEA:15613]
  siroheme + 2 H(+) = sirohydrochlorin + Fe(2+) [RHEA:24360]
  Evidence for the pathway: by sequence model
